phosphoribosyl-N-formylglycineamide
Rattus norvegicus, Comparative Toxicogenomics Database, MeSH C002824

Effects on cell and tissue processes:
- [methylmercuric chloride affects purine nucleotide metabolic process] which results in increased abundance of phosphoribosyl-N-formylglycineamide, in Feces (PMID 31918252)
